MT1M (metallothionein 1M)
Signalling relations curated in SPIKE. Organism: Homo sapiens.

Interacts with: SPINK7 (Y2H) [PMID 12646258]